STARD8 (Homo sapiens): relations recorded in Comparative Toxicogenomics Database

STARD8 is affected by 4,4'-sulfonyldiphenol [PMID 27685785, 30951980]; 5-aza-2'-deoxycytidine [PMID 23300844]; Aflatoxin B2 alpha [PMID 30157460]; N(alpha)-methyl-L-tryptophan [PMID 31054353]; aflatoxin B1 [PMID 27153756]; aristolochic acid A [PMID 33212167]; benzo[a]pyrene [PMID 27901495, 32234424]; benzo[e]pyrene [PMID 30157460]; bisphenol A [PMID 27685785, 31715268]; cisplatin [PMID 23300844]; cyclosporin A [PMID 20106945]; hydroquinone O-beta-D-glucopyranoside [PMID 17103032]; kojic acid [PMID 16595896]; methapyrilene [PMID 30157460]; sodium arsenite [PMID 29301061, 29361514, 37682722]; sunitinib [PMID 31533062]; tamoxifen [PMID 14699072]; temozolomide [PMID 31758290]; valproic acid [PMID 17963808, 25979313]; zoledronic acid [PMID 24714768].